Reaction: dTDP-L-oleandrose + Avermectin A2b aglycone <-> dTDP + Avermectin A2b monosaccharide (SABIO-RK)
Pathways: Biosynthesis of 12-, 14- and 16-membered macrolides
KEGG Reaction: R06494